Pathway: L-arginine biosynthesis
Organism: Pseudomonas savastanoi pv. phaseolicola (strain 1448A / Race 6) (Pseudomonas syringae pv. phaseolicola (strain 1448A / Race 6))

Class: Amino-acid biosynthesis

Sub-pathway: L-arginine from L-ornithine and carbamoyl phosphate
Step 2 of 3: Argininosuccinate synthase, gene argG (PSPPH_3886), UniProt Q48F14, EC 6.3.4.5
  L-citrulline + L-aspartate + ATP = 2-(N(omega)-L-arginino)succinate + AMP + diphosphate + H(+) [RHEA:10932]
  Location: Cytoplasm
  Evidence for the pathway: by sequence model
Step 3 of 3: Argininosuccinate lyase, gene argH (PSPPH_0071), UniProt Q48QD3, EC 4.3.2.1
  2-(N(omega)-L-arginino)succinate = fumarate + L-arginine [RHEA:24020]
  Location: Cytoplasm
  Evidence for the pathway: by sequence model

Sub-pathway: L-ornithine and N-acetyl-L-glutamate from L-glutamate and N(2)-acetyl-L-ornithine (cyclic)
Step 1 of 1: Arginine biosynthesis bifunctional protein ArgJ, gene argJ (PSPPH_4099), UniProt Q48EG7, EC 2.3.1.35, 2.3.1.1
  N(2)-acetyl-L-ornithine + L-glutamate = N-acetyl-L-glutamate + L-ornithine [RHEA:15349]
  L-glutamate + acetyl-CoA = N-acetyl-L-glutamate + CoA + H(+) [RHEA:24292]
  Location: Cytoplasm
  Function: Catalyzes two activities which are involved in the cyclic version of arginine biosynthesis: the synthesis of N-acetylglutamate from glutamate and acetyl-CoA as the acetyl donor, and of ornithine by transacetylation between N(2)-acetylornithine and glutamate.
  Evidence for the pathway: by sequence model

Sub-pathway: N(2)-acetyl-L-ornithine from L-glutamate
Step 1 of 4: Arginine biosynthesis bifunctional protein ArgJ, gene argJ (PSPPH_4099), UniProt Q48EG7, EC 2.3.1.35, 2.3.1.1
  N(2)-acetyl-L-ornithine + L-glutamate = N-acetyl-L-glutamate + L-ornithine [RHEA:15349]
  L-glutamate + acetyl-CoA = N-acetyl-L-glutamate + CoA + H(+) [RHEA:24292]
  Location: Cytoplasm
  Evidence for the pathway: by sequence model
Step 2 of 4: Acetylglutamate kinase, gene argB (PSPPH_0206), UniProt Q48Q08, EC 2.7.2.8
  N-acetyl-L-glutamate + ATP = N-acetyl-L-glutamyl 5-phosphate + ADP [RHEA:14629]
  Location: Cytoplasm
  Evidence for the pathway: by sequence model
Step 3 of 4: N-acetyl-gamma-glutamyl-phosphate reductase, gene argC (PSPPH_0684), UniProt Q48NN7, EC 1.2.1.38
  N-acetyl-L-glutamate 5-semialdehyde + phosphate + NADP(+) = N-acetyl-L-glutamyl 5-phosphate + NADPH + H(+) [RHEA:21588]
  Location: Cytoplasm
  Function: Catalyzes the NADPH-dependent reduction of N-acetyl-5-glutamyl phosphate to yield N-acetyl-L-glutamate 5-semialdehyde.
  Evidence for the pathway: by sequence model
